CARS2 (Homo sapiens): relations recorded in HumanCyc
These relations were computed from reaction records, so a cited paper may support only one of the underlying steps.

CARS2 catalyses a step that follows the step catalysed by CNDP2 [PMID 19346245]; CTH [PMID 10212249]; PCYOX1; SLC1A4.
CARS2 catalyses a step that precedes the step catalysed by AK1; AK2; AK3 [PMID 218813, 15779907]; AK4; AK5 [PMID 10215863]; AK7; AK8; AMPD1; AMPD2 [PMID 7646062, 15646034]; AMPD3; NT5C1A [PMID 8967393, 11133996]; NT5C1B; NT5C2; NT5C3A; NT5E.